di-(9Z,12Z)-octadecadienoylglycerol (cpd37905) in ModelSEED biochemistry

formula C21H36O4R2, charge 0; SMILES *OCC(COC(=O)CCCCCCC/C=C\C/C=C\CCCCC)O*

ChEBI 138658

Formed in:
- N-(30-hydroxytriacontanoyl)-sphing-4-enine + 1,2,3-tri-(9Z,12Z)-octadecadienoylglycerol <=> N-(30-(9Z,12Z-octadecadienoyloxy)-tricontanoyl)-sphing-4-enine + di-(9Z,12Z)-octadecadienoylglycerol (rxn53858)
- H2O + 1,2,3-tri-(9Z,12Z)-octadecadienoylglycerol <=> H+ + Linoleate + di-(9Z,12Z)-octadecadienoylglycerol (rxn54592)